Modification of Amino Acid Within Proteins

ModelSEED biochemistry holds 14 reactions in this class.

Broader classes: Amino Acid Biosynthesis

Pathways whose reactions all fall in this class (4):
- diphthamide biosynthesis I (archaea) (4 reactions)
- diphthamide biosynthesis II (eukaryotes) (5 reactions)
- hypusine biosynthesis (7 reactions)
- protein citrullination (1 reactions)